Pyrimidine metabolism

Organism: Plasmodium falciparum 3D7
Source: Malaria Parasite Metabolic Pathways (MPMP)

Category: Biochemistry > Nucleotide metabolism

Proteins in the map:
- Aspartate carbamoyltransferase (EC 2.1.3.2): PF3D7_1344800
- Carbamoyl-P synthase (EC 6.3.5.5): PF3D7_1308200
- Carbonic anhydrase (EC 4.2.1.1): PF3D7_1140000
- CTP synthase (EC 6.3.4.2): PF3D7_1410200
- Cytidylate kinase (EC 2.7.4.14): PF3D7_0111500
- Dihydroorotase (EC 3.5.2.3): PF3D7_1472900
- dihydroorotate dehydrogenase (EC 1.3.5.2): PF3D7_0603300
- dTMP kinase (EC 2.7.4.9): PF3D7_1251300
- dUTP diphosphatase (EC 3.6.1.23): PF3D7_1127100
- Enhancer of rudimentary: PF3D7_1037700
- Nucleoside-diphosphate kinase (EC 2.7.4.6): PF3D7_0605600; PF3D7_1366500
- Nucleoside-P2 kinase (EC 2.7.4.6): PF3D7_0605600; PF3D7_1366500
- nucleoside-triphosphate-adenylate kinase (EC 2.7.4.10): PF3D7_0415600
- Orotate phosphoribosyl transferase (EC 2.4.2.10): PF3D7_0512700
- Orotidine-5'-phosphate decarboxylase (EC 4.1.1.23): PF3D7_1023200
- ribonucleoside-diphosphate reductase small chain, putative (EC 1.17.4.1): PF3D7_1015800; PF3D7_1405600
- ribonucleoside-diphosphate reductase, large subunit, putative (EC 1.17.4.1): PF3D7_1437200
- Serine hydroxymethyl-transferase (EC 2.1.2.1): PF3D7_1235600
- Thymidylate synthetase (EC 2.1.1.45): PF3D7_0417200
- TRX reductase (EC 1.8.1.9): PF3D7_0923800
- UTP-glucose-1-P uridylyltransferase (EC 2.7.7.9): PF3D7_0517500
